Olfr613 (MGI:MGI:3030447)
GO-CAM causal activity model. Organism: Mus musculus.

Annotated activities:
- Or51ab3 acts causally upstream of or within sensory perception of smell [PMID 14611657]
- Or51ab3 acts causally upstream of or within G protein-coupled receptor signaling pathway [PMID 14611657]
- Or51ab3 has olfactory receptor activity [PMID 14611657]
Other statements:
- Or51ab3 (located in membrane) [PMID 14611657]